(R)-2,3-Dihydroxy-3-methylbutanoate (cpd19030) in ModelSEED biochemistry

formula C5H9O4, charge -1, mass 134.0; SMILES CC(C)(O)[C@@H](O)C(=O)[O-]; InChIKey JTEYKUFKXGDTEU-VKHMYHEASA-M

Synonyms: (2R)-2,3-dihydroxy-3-methylbutanoate; (2R)-2,3-Dihydroxy-3-methylbutanoate; (R)-2,3-dihydroxy-isovalerate; (R)-2,3-Dihydroxy-isovalerate; (R)-2,3-Dihydroxy-isovaleric acid

KEGG C04272; MetaCyc CPD-13357; ChEBI 49072; BiGG 23dhmb

Formed in:
- (R)-2,3-Dihydroxy-3-methylbutanoate [inside] <=> (R)-2,3-Dihydroxy-3-methylbutanoate [outside] (rxn34346)
- NADPH + H+ + 2-Oxo-3-hydroxyisovalerate <=> NADP + (R)-2,3-Dihydroxy-3-methylbutanoate (rxn35530)
Consumed in:
- NADP + (R)-2,3-Dihydroxy-3-methylbutanoate <=> NADPH + H+ + (S)-2-Acetolactate (rxn15466, EC 1.1.1.86)
- (R)-2,3-Dihydroxy-3-methylbutanoate => H2O + 3-Methyl-2-oxobutanoate (rxn15467, EC 4.2.1.9)
- (R)-2,3-Dihydroxy-3-methylbutanoate + NAD-P-OR-NOP <=> H+ + (S)-2-Acetolactate + NADH-P-OR-NOP (rxn44514)
- NAD + (R)-2,3-Dihydroxy-3-methylbutanoate <=> NADH + H+ + (S)-2-Acetolactate (rxn46792, EC 1.1.1.382)